2,4,5-Trichlorophenoxyacetic Acid
Bos taurus, Comparative Toxicogenomics Database, MeSH D015085

2,4,5-Trichlorophenoxyacetic Acid binds to protein:
- ALB (PMID 7229910)
